GntR regulon
Staphylococcus epidermidis ATCC 12228, RegPrecise 3

Biological process: Gluconate utilization
Effector: Gluconate
Regulator family: GntR/Others
Regulator locus tag: SE2046
Regulog: GntR - Staphylococcaceae
Regulator type: Transcription factor
Regulation mode: repressor
Size: 3 genes in 1 operons
Method: comparative genomics reconstruction; positions are relative to the first gene's start codon

Regulated operons:
- gntR-gntK-gntP. Site: ATACTTGTATACAAGTAG at -46 (score 6.9). Genes: gntR (SE2046): gluconate operon transcriptional repressor; gntK (SE2045): gluconokinase; gntP (SE2044): gluconate permease.
